Glucagon receptor family
Organism: Homo sapiens
Source: GPCRdb, subfamily

Members (6):
- GCGR, GHRHR, GIPR, GLP1R, GLP2R, SCTR